Pathway: N(7)-methylguanine-tRNA biosynthesis
Organism: Streptococcus pneumoniae (strain ATCC 700669 / Spain 23F-1)

Class: tRNA modification

Member: tRNA (guanine-N(7)-)-methyltransferase, gene trmB (SPN23F04970), UniProt B8ZM88, EC 2.1.1.33
  guanosine(46) in tRNA + S-adenosyl-L-methionine = N(7)-methylguanosine(46) in tRNA + S-adenosyl-L-homocysteine [RHEA:42708]
  Function: Catalyzes the formation of N(7)-methylguanine at position 46 (m7G46) in tRNA.
  Evidence for the pathway: by sequence model
